Organism: Escherichia coli
Category: Metabolite Pathway / Metabolic

## Summary
The biosynthesis of glutathione starts with the introduction of L-glutamic acid through either a glutamate:sodium symporter, glutamate / aspartate : H+ symporter GltP or a glutamate / aspartate ABC transporter. Once in the cytoplasm, L-glutamice acid reacts with L-cysteine through an ATP glutamate-cysteine ligase resulting in gamma-glutamylcysteine. This compound reacts which Glycine through an ATP driven glutathione synthetase thus catabolizing Glutathione. This compound is metabolized through a spontaneous reaction with an oxidized glutaredoxin resulting in a reduced glutaredoxin and an oxidized glutathione. This compound is reduced by a NADPH glutathione reductase resulting in a glutathione.

## Reactions
1. Transport: Hydrogen Ion [Periplasmic Space] + Glycine [Periplasmic Space] => Glycine [Cytosol] + Hydrogen Ion [Cytosol]; transporter: D-serine/D-alanine/glycine transporter (cycA)
2. Transport: Sodium [Periplasmic Space] + L-Glutamic acid [Periplasmic Space] => Sodium [Cytosol] + L-Glutamic acid [Cytosol]; transporter: Sodium/glutamate symport carrier protein (gltS)
3. Transport: Hydrogen Ion [Periplasmic Space] + L-Glutamic acid [Periplasmic Space] => Hydrogen Ion [Cytosol] + L-Glutamic acid [Cytosol]; transporter: Proton glutamate symport protein (gltP)
4. L-Glutamic acid [Periplasmic Space] + Adenosine triphosphate [Cytosol] + Water [Cytosol] => Adenosine diphosphate [Cytosol] + Phosphate [Cytosol] + Hydrogen Ion [Cytosol] + L-Glutamic acid [Cytosol]; enzyme: glutamate / aspartate ABC transporter (gltK, gltL, gltI, gltJ) in Inner Membrane
5. L-Glutamic acid + L-Cysteine + Adenosine triphosphate => Adenosine diphosphate + γ-Glutamylcysteine + Hydrogen Ion + Phosphate; enzyme: Glutamate--cysteine ligase (gshA); EC 6.3.2.2
6. γ-Glutamylcysteine + Glycine + Adenosine triphosphate => Adenosine diphosphate + Hydrogen Ion + Phosphate + Glutathione; enzyme: glutathione synthetase (gshB); EC 6.3.2.3
7. an oxidized glutaredoxin + 2 Glutathione => a reduced glutaredoxin + Oxidized glutathione; spontaneous
8. Hydrogen Ion + Oxidized glutathione + NADPH => NADP + 2 Glutathione; enzyme: glutathione reductase (gor); EC 1.8.1.7
9. 2-(S-Glutathionyl)acetyl chloride + Glutathione => 2-(S-Glutathionyl)acetyl glutathione + Hydrochloric acid; enzyme: GSH-dependent disulfide bond oxidoreductase (yfcG), Glutathione S-transferase (gstA); EC 2.5.1.18
10. Benzo[a]pyrene-4,5-oxide + Glutathione <=> 1-Amino-propan-2-ol; enzyme: Glutathione S-transferase (gstA)
11. 3,4-Dihydro-3-hydroxy-4-S-glutathionyl bromobenzene => Bromobenzene-3,4-oxide + Glutathione; enzyme: Glutathione S-transferase (gstA)

## Proteins
GSH-dependent disulfide bond oxidoreductase (yfcG, P77526); Glutathione S-transferase (gstA, P0A9D2); Proton glutamate symport protein (gltP, P21345); Glutamate--cysteine ligase (gshA, P0A6W9); Glutamate/aspartate transport ATP-binding protein gltL (gltL, P0AAG3); Glutamate/aspartate periplasmic-binding protein (gltI, P37902); Glutathione synthetase (gshB, P04425); Glutathione reductase (gor, P06715); D-serine/D-alanine/glycine transporter (cycA, P0AAE1); Sodium/glutamate symport carrier protein (gltS, P0AER8); Glutamate/aspartate transport system permease protein gltK (gltK, P0AER5); Glutamate/aspartate transport system permease protein gltJ (gltJ, P0AER3); an oxidized glutaredoxin

## Metabolites
1-Amino-propan-2-ol; 2-(S-Glutathionyl)acetyl chloride; 2-(S-Glutathionyl)acetyl glutathione; 3,4-Dihydro-3-hydroxy-4-S-glutathionyl bromobenzene; Adenosine diphosphate; Adenosine triphosphate; Benzo[a]pyrene-4,5-oxide; Bromobenzene-3,4-oxide; Glutathione; Glycine; Hydrochloric acid; Hydrogen Ion; L-Cysteine; L-Glutamic acid; NADP; NADPH; Oxidized glutathione; Phosphate; Sodium; Water; a reduced glutaredoxin; γ-Glutamylcysteine

## References
PMID 238647, PMID 17659286, PMID 2872655, PMID 9205837, PMID 9278503, PMID 6393055, PMID 16738553, PMID 3521741, PMID 8041620, PMID 8905232, PMID 2254324, PMID 2017136, PMID 2537813, PMID 1551855, PMID 1971622

Pathway: Glutathione Metabolism III (SMP0002032, PW002018)